# 1D. Rev-Erb receptors
Class: nuclear hormone receptor

Members:
Rev-Erb-α: NR1D1 (nuclear receptor subfamily 1 group D member 1)
Rev-Erb-β: NR1D2 (nuclear receptor subfamily 1 group D member 2)